EC 2.3.3.11: 2-hydroxyglutarate synthase (BRENDA)
Reaction: propanoyl-CoA + H2O + glyoxylate = 2-Hydroxyglutarate + CoA
Class: Transferases > Acyltransferases > Acyl groups converted into alkyl groups on transfer
Synonyms: 2-hydroxyglutarate glyoxylate-lyase (CoA-propanoylating), 2-hydroxyglutaratic synthetase, 2-hydroxyglutaric synthetase, alpha-hydroxyglutarate synthetase, EC 4.1.3.9, hydroxyglutarate synthase, synthase, 2-hydroxyglutarate
KEGG pathways: C5-Branched dibasic acid metabolism

Protein in Escherichia coli: mutant E-26V; E-26 [Wegener 1968]; E-26 [Reeves 1962, Wegener 1969]; derivate K2PRP3 [Kay 1972]
Natural substrates and products in Escherichia coli: propanoyl-CoA + glyoxylate -> 2-hydroxyglutarate + CoA (the 2-hydroxyglutarate pathway is metabolically significant during growth of Escherichia coli E-26V on propionate by providing an auxiliary mechanism for the formation of C4 acids) [Wegener 1968]; propanoyl-CoA + glyoxylate -> 2-hydroxyglutarate + CoA (the enzyme may play a role in the biosynthesis of cell constituents) [Reeves 1962]; propanoyl-CoA + glyoxylate -> 2-hydroxyglutarate + CoA (the enzyme is involved in the metabolism of propionate) [Kay 1972]
Substrates and products in Escherichia coli: propanoyl-CoA + glyoxylate + H2O -> 2-hydroxyglutarate + CoA [Wegener 1968, Reeves 1962, Wegener 1969, Kay 1972]
Specific activity in Escherichia coli: radioactive assay [Wegener 1969]
Source tissue in Escherichia coli: culture condition:propionate-grown cell [Wegener 1968, Reeves 1962, Kay 1972]; culture condition:acetate-grown cell (no activity in E. coli strain K2) [Kay 1972]

Protein in Escherichia coli E-26: E-26 [Wegener 1968, Reeves 1962, Wegener 1969]
Natural substrates and products in Escherichia coli E-26: propanoyl-CoA + glyoxylate -> 2-hydroxyglutarate + CoA (the 2-hydroxyglutarate pathway is metabolically significant during growth of Escherichia coli E-26V on propionate by providing an auxiliary mechanism for the formation of C4 acids) [Wegener 1968]; propanoyl-CoA + glyoxylate -> 2-hydroxyglutarate + CoA (the enzyme may play a role in the biosynthesis of cell constituents) [Reeves 1962]
Substrates and products in Escherichia coli E-26: propanoyl-CoA + glyoxylate + H2O -> 2-hydroxyglutarate + CoA [Wegener 1968, Reeves 1962, Wegener 1969]

References:
[Wegener 1968] Wegener, W.S.; Reeves, H.C.; Ajl, S.J. Propionate metabolism. III. Studies on the significance of the alpha-hydroxyglutarate pathway (1968), Arch. Biochem. Biophys., 123, 62-65.
[Reeves 1962] Reeves, H.C.; Ajl, S.J. alpha-Hydroxyglutaric acid synthetase (1962), J. Bacteriol., 84, 186-187.
[Wegener 1969] Wegener, W.S.; Reeves, H.C.; Rabin, R.; Ajl, S.J. A radioactive assay for malate synthase and other glyoxylate condensing enzymes (1969), Methods Enzymol., 13, 362-365.
[Kay 1972] Kay, W.W. Genetic control of the metabolism of propionate by Escherichia coli K12 (1972), Biochim. Biophys. Acta, 264, 508-521.